Enzyme: homoglutathione synthase
EC 6.3.2.23
Class: Ligases > Forming carbon-nitrogen bonds > Acid-D-amino-acid ligases (peptide synthases)
Systematic name: gamma-L-glutamyl-L-cysteine:beta-alanine ligase (ADP-forming)
Also called: homoglutathione synthetase; beta-alanine specific hGSH synthetase

Reaction:
* ATP + gamma-L-glutamyl-L-cysteine + beta-alanine = ADP + phosphate + gamma-L-glutamyl-L-cysteinyl-beta-alanine

Reactions in KEGG:
* ATP + gamma-L-Glutamyl-L-cysteine + beta-Alanine <=> ADP + Orthophosphate + gamma-L-Glutamyl-L-cysteinyl-beta-alanine (R02741)

Substrates:
* ATP; gamma-L-glutamyl-L-cysteine; beta-alanine

Products:
* ADP; phosphate; gamma-L-glutamyl-L-cysteinyl-beta-alanine

Comment:
* Not identical with EC 6.3.2.3 glutathione synthase.

History:
* EC 6.3.2.23 created 1990

References:
* Macnicol PK. Homoglutathione and glutathione synthetases of legume seedlings - partial-purification and substrate-specificity. Plant Sci 53:229-235 (1987)
